Organism: Plasmodium falciparum 3D7
Source: Malaria Parasite Metabolic Pathways (MPMP)

Proteins in the map:
- PF3D7_0802600: Adenylyl cyclase, Acb
- PF3D7_0414900
- PF3D7_1212900: bromodomain protein 2, putative
- PF3D7_0217500: Calcium-dependent protein kinases; CDPK1
- PF3D7_0618000: conserved Plasmodium membrane protein, unknown function
- PF3D7_0704300: conserved Plasmodium membrane protein, unknown function
- PF3D7_1464500: conserved Plasmodium membrane protein, unknown function
- PF3D7_1126700: conserved plasmodium protein, unknown function
- PF3D7_0210900
- PF3D7_0308300
- PF3D7_0407800
- PF3D7_0522400: conserved Plasmodium protein, unknown function
- PF3D7_0611600: basal complex transmembrane protein 1
- PF3D7_1008100
- PF3D7_1029400: LEM3/CDC50 family protein, putative
- PF3D7_1142100
- PF3D7_1327300: conserved Plasmodium protein, unknown function
- PF3D7_1346400: vps13 domain-containing protein, putativ
- PF3D7_1304200: CorA-like Mg2+ transporter protein, putative, MIT2
- PF3D7_1251200: coronin
- PF3D7_0623100: nuclear polyadenylated rna-binding protein nab2
- PF3D7_1434500
- PF3D7_0515700: glideosome-associated protein 40, putative
- PF3D7_0624000: hexokinase
- PF3D7_1105100
- PF3D7_0316700
- PF3D7_1347200: nucleoside transporter 1, NT1
- PF3D7_0824400: nucleoside transporter 2, NT2
- PF3D7_0424600: plasmodium exported protein (phistb)
- PF3D7_0730900: EMP1-trafficking protein
- PF3D7_1360900: RNA-binding protein, putative
- PF3D7_1340900: sodium-dependent phosphate transporter, PiT
- PF3D7_0730300: AP2 domain transcription factor AP2-L, putative
- PF3D7_1129900: apicomplexan amino acid transporter apiat4
- PF3D7_1021700
- PF3D7_1308000: conserved Plasmodium membrane protein, unknown function
- PF3D7_0709700: monoglyceride lipase
- PF3D7_1342600: myosin A
- PF3D7_0506900: rhomboid protease ROM4
- PF3D7_1311500: 26S protease regulatory subunit 7, putative; 26S proteasome AAA-ATPase subunit RPT1, putative
- PF3D7_0708400: heat shock protein 90

Pathway name: Potential PKG substrates in schizonts

Category: Biochemistry > Post-translational - Single amino acid modification
